Organism: Clostridium botulinum (strain Hall / ATCC 3502 / NCTC 13319 / Type A)

Member: GTP 3',8-cyclase, gene moaA (CBO1940), UniProt A5I365, EC 4.1.99.22
  GTP + AH2 + S-adenosyl-L-methionine = (8S)-3',8-cyclo-7,8-dihydroguanosine 5'-triphosphate + 5'-deoxyadenosine + L-methionine + A + H(+) [RHEA:49576]
  Cofactors: [4Fe-4S] cluster
  Function: Catalyzes the cyclization of GTP to (8S)-3',8-cyclo-7,8-dihydroguanosine 5'-triphosphate.
  Evidence for the pathway: by sequence model

Pathway: molybdopterin biosynthesis (cofactor biosynthesis) in Clostridium botulinum (strain Hall / ATCC 3502 / NCTC 13319 / Type A).
